C1a-C2a:*-*:C1z-C2y; C1y-C1x:C1z-*:C1x+C2y-C1x+C2y; C1z-C2y:C1y-*:C1a+C1x+C2y-C2a+C1x+C2y
KEGG reaction class RC00905 (atom-type changes at the reaction centre, the different atoms and the matched atoms)

## Substrate-product pairs
- 7-Dehydrocholesterol / Vitamin D3
- Ergosterol / Vitamin D2

## Reactions
- 7-Dehydrocholesterol + hn <=> Vitamin D3 (R03311)
- Ergosterol + hn <=> Vitamin D2 (R03677)

## Pathways
- Steroid biosynthesis (rn00100)
- Metabolic pathways (rn01100)
- Biosynthesis of secondary metabolites (rn01110)
